Lipid Cell Wall Metabolism in Lactococcus lactis
Subsystem of Flahaut2013 - Genome-scale metabolic model of L.lactis (MG1363) (BioModels MODEL1310300000), a genome-scale metabolic model of Lactococcus lactis. It holds 1 reaction and 1 gene.

reaction | equation | compartment | EC | gene rule | PMID
UDPG4E: UDPglucose 4 epimerase | UDPglucose <-> UDPgalactose | cytoplasm | 5.1.3.2 | llmg_2233 | -